# 2-hydroxyisoflavanone synthase
EC 1.14.14.87
Class: Oxidoreductases > Acting on paired donors, with incorporation or reduction of molecular oxygen > With reduced flavin or flavoprotein as one donor, and incorporation of one atom of oxygen into the other donor
Systematic name: liquiritigenin, [reduced NADPH---hemoprotein reductase]:oxygen oxidoreductase (hydroxylating, aryl migration)
Also called: CYP93C; IFS; isoflavonoid synthase

## Reaction
- (1) liquiritigenin + O2 + [reduced NADPH---hemoprotein reductase] = 2,4',7-trihydroxyisoflavanone + H2O + [oxidized NADPH---hemoprotein reductase]
- (2) (2S)-naringenin + O2 + [reduced NADPH---hemoprotein reductase] = 2,4',5,7-tetrahydroxyisoflavanone + H2O + [oxidized NADPH---hemoprotein reductase]

## Reactions in KEGG
- 6,7,4'-Trihydroxyflavanone + Oxygen + [Reduced NADPH---hemoprotein reductase] <=> 2,6,7,4'-Tetrahydroxyisoflavanone + H2O + [Oxidized NADPH---hemoprotein reductase] (R07715)
- Liquiritigenin + Oxygen + [Reduced NADPH---hemoprotein reductase] <=> 2,7,4'-Trihydroxyisoflavanone + H2O + [Oxidized NADPH---hemoprotein reductase] (R07777)
- Naringenin + Oxygen + [Reduced NADPH---hemoprotein reductase] <=> 2-Hydroxy-2,3-dihydrogenistein + H2O + [Oxidized NADPH---hemoprotein reductase] (R07778)

## Substrates
- liquiritigenin; O2; [reduced NADPH---hemoprotein reductase]; (2S)-naringenin

## Products
- 2,4',7-trihydroxyisoflavanone; H2O; [oxidized NADPH---hemoprotein reductase]; 2,4',5,7-tetrahydroxyisoflavanone

## Pathways
- Isoflavonoid biosynthesis (map00943)
- Metabolic pathways (map01100)
- Biosynthesis of secondary metabolites (map01110)

## Comment
- A cytochrome P-450 (heme thiolate) protein found in plants. The reaction involves the migration of the 2-phenyl group of the flavanone to the 3-position of the isoflavanone. The 2-hydroxyl group is derived from the oxygen molecule. EC 4.2.1.105, 2-hydroxyisoflavanone dehydratase, acts on the products with loss of water and formation of genistein and daidzein, respectively.

## Orthologs
- 2-hydroxyisoflavanone synthase (CYP93C, K13257)

## History
- EC 1.14.14.87 created 2011 as EC 1.14.13.136, modified 2013, transferred 2018 to EC 1.14.14.87

## References
- Kochs G and Grisebach H. Enzymic synthesis of isoflavones. Eur J Biochem 155:311-8 (1986) PMID:3956488
- Hashim MF et al. Reaction mechanism of oxidative rearrangement of flavanone in isoflavone biosynthesis. FEBS Lett 271:219-22 (1990) PMID:2226805
- Steele CL et al. Molecular characterization of the enzyme catalyzing the aryl migration reaction of isoflavonoid biosynthesis in soybean. Arch Biochem Biophys 367:146-50 (1999) PMID:10375412
- Sawada Y et al. Key amino acid residues required for aryl migration catalysed by the cytochrome P450 2-hydroxyisoflavanone synthase. Plant J 31:555-64 (2002) PMID:12207646
- Sawada Y and Ayabe S. Multiple mutagenesis of P450 isoflavonoid synthase reveals a key active-site residue. Biochem Biophys Res Commun 330:907-13 (2005) PMID:15809082
